CD58 (Homo sapiens): relations recorded in Comparative Toxicogenomics Database
Pathway Commons computed the links between genes from records about chemicals. Many just mean that two genes share a chemical or a treatment in the cited papers.

CD58 has its expression controlled by NOG [PMID 27188386].
CD58 has its state changed by ADIPOQ [PMID 19081562, 27156127]; AKR1C3 [PMID 19010312, 20036328, 27156127]; BMP15 [PMID 22366471, 27156127]; BMP2 [PMID 23313114, 27156127]; CGA [PMID 19501113, 20378682, 22451503, 27156127]; CGB3 [PMID 8263139, 18191855, 19368227, 20130263, 22429990, 22461451 and 2 more]; CGB5 [PMID 8263139, 18191855, 19368227, 20130263, 22429990, 22461451 and 2 more]; CGB8 [PMID 8263139, 18191855, 19368227, 20130263, 22429990, 22461451 and 2 more]; COMT [PMID 15288375, 27156127]; CYP19A1 [PMID 9435150, 16024248, 16030167, 16054388, 16569475, 21259292 and 4 more]; CYP1A1 [PMID 27156127, 31374317]; CYP2C19 [PMID 9714305, 27156127]; ESR1 [PMID 16061840, 27156127]; ESRRA [PMID 20351196, 27156127]; FGF8 [PMID 27156127]; FGF9 [PMID 22798350, 27156127]; FSHB [PMID 8263139, 17028438, 18535249, 19081562, 19501113, 22067323 and 12 more]; GDF9 [PMID 22366471, 27156127]; HSD17B1 [PMID 16054388, 18855374, 27156127]; HSD17B12 [PMID 16166196, 17280614, 17641292, 27156127]; HSD17B2 [PMID 16054388, 27156127]; HSD17B4 [PMID 16054388, 27156127]; HSD17B7 [PMID 16054388, 27156127]; IGF1 [PMID 17656051, 19081562, 21239528, 21315524, 22798350, 23152920 and 2 more]; IGF2 [PMID 24055520, 27156127].
CD58 has its state changed by LHB [PMID 8263139, 19394185, 23433069, 27156127]; NAMPT [PMID 23315983, 27156127]; PRL [PMID 2943108, 12650681, 27156127]; SULT1E1 [PMID 27156127]; TGFB1 [PMID 18635743, 27156127]; TNF [PMID 16030167, 27156127].
CD58 is affected by (+)-catechin [PMID 24763279]; (-)-demecolcine [PMID 23649840]; (-)-epigallocatechin 3-gallate [PMID 22079256]; 17beta-estradiol [PMID 16705744, 27156127]; 4-hydroxyphenyl retinamide [PMID 16671099]; Arsenic [PMID 25304211, 27838757]; Copper [PMID 20971185]; FREE Fe [PMID 20368581]; Iron [PMID 20368581]; N,N,N',N'-tetrakis(2-pyridylmethyl)ethylenediamine [PMID 12756304]; Vincristine [PMID 23649840]; Zinc deficiency [PMID 16979875]; aflatoxin B1 [PMID 27153756]; all-trans-retinoic acid [PMID 33167477]; aluminium hydroxide [PMID 11160013]; aristolochic acid A [PMID 33212167]; benzo[a]pyrene [PMID 21632981, 21871943, 26238291, 27901495]; benzo[a]pyrene diol epoxide I [PMID 19150397]; cisplatin [PMID 27392435, 27594783]; copper(II) sulfate [PMID 19549813]; cyclosporin A [PMID 20106945, 25562108, 27989131]; decabromodiphenyl ether [PMID 24834073]; diazinon [PMID 22964155]; diuron [PMID 35967413]; dorsomorphin [PMID 27188386].
CD58 is affected by doxorubicin [PMID 29803840]; entinostat [PMID 26272509, 27188386]; ethyl methanesulfonate [PMID 23649840]; genistein [PMID 16705744]; lead(0) [PMID 19921347]; methotrexate [PMID 17400583]; methyl methanesulfonate [PMID 23649840]; paracetamol [PMID 21420995, 22230336]; perfluorooctane-1-sulfonic acid [PMID 27153767]; phenylmercury acetate [PMID 26272509, 27188386]; phorbol 13-acetate 12-myristate [PMID 16979875]; picoxystrobin [PMID 33512557]; potassium chromate [PMID 22079256]; quercetin [PMID 21632981]; ribonucleotide; rotenone [PMID 33512557]; sulforaphane [PMID 26833863]; sunitinib [PMID 31533062]; trichostatin A [PMID 24935251, 28542535]; valproic acid [PMID 23179753, 25979313, 26272509, 27188386, 28001369, 29154799]; vorinostat [PMID 27188386].
CD58 is in a complex with ESR1.